Ortholog: uncharacterized protein
KEGG ortholog K07103

[Functional classification]
  KEGG Orthology (KO) > Not Included in Pathway or Brite > Poorly characterized > Function unknown

[Cross-references]
  COG: COG2150
